L-phenylalanine degradation in Clostridium sporogenes

Class: Amino-acid degradation

Member: Cinnamoyl-CoA:phenyllactate CoA-transferase, gene fldA, UniProt Q93AM1, EC 2.8.3.17
  (E)-cinnamoyl-CoA + (R)-3-phenyllactate = (R)-3-phenyllactoyl-CoA + (E)-cinnamate [RHEA:15601] PMID:10849007, PMID:11967068
  Evidence for the pathway: curator inference (PMID:10849007)
Member: (R)-phenyllactyl-CoA dehydratase alpha subunit, gene fldB, UniProt Q93AL9, EC 4.2.1.175
  (R)-3-phenyllactoyl-CoA = (E)-cinnamoyl-CoA + H2O [RHEA:38355] PMID:10849007, PMID:11967068
  (R)-3-(4-hydroxyphenyl)lactoyl-CoA = (E)-4-coumaroyl-CoA + H2O [RHEA:60108] PMID:10849007, PMID:11967068
  (R)-3-(indol-3-yl)lactoyl-CoA = (E)-3-(indol-3-yl)acryloyl-CoA + H2O [RHEA:60112] PMID:10849007, PMID:11967068
  Cofactors: [4Fe-4S] cluster
  Function: Component of the phenyllactate dehydratase complex FldABC that is involved in the fermentation of L-phenylalanine via a Stickland reaction. This complex catalyzes the reversible syn-dehydration of (R)-phenyllactate to (E)-cinnamate in two steps, a CoA-transfer from cinnamoyl-CoA to phenyllactate, catalyzed by FldA, followed by the dehydration of phenyllactyl-CoA to cinnamoyl-CoA, catalyzed by FldB and FldC. Requires the activator FldI to initiate catalysis.
  Evidence for the pathway: curator inference (PMID:10849007)
Member: (R)-phenyllactyl-CoA dehydratase beta subunit, gene fldC, UniProt Q93AL8, EC 4.2.1.175
  (R)-3-phenyllactoyl-CoA = (E)-cinnamoyl-CoA + H2O [RHEA:38355] PMID:10849007, PMID:11967068
  (R)-3-(4-hydroxyphenyl)lactoyl-CoA = (E)-4-coumaroyl-CoA + H2O [RHEA:60108] PMID:10849007, PMID:11967068
  (R)-3-(indol-3-yl)lactoyl-CoA = (E)-3-(indol-3-yl)acryloyl-CoA + H2O [RHEA:60112] PMID:10849007, PMID:11967068
  Cofactors: [4Fe-4S] cluster
  Function: Component of the phenyllactate dehydratase complex FldABC that is involved in the fermentation of L-phenylalanine via a Stickland reaction. This complex catalyzes the reversible syn-dehydration of (R)-phenyllactate to (E)-cinnamate in two steps, a CoA-transfer from cinnamoyl-CoA to phenyllactate, catalyzed by FldA, followed by the dehydration of phenyllactyl-CoA to cinnamoyl-CoA, catalyzed by FldB and FldC. Requires the activator FldI to initiate catalysis.
  Evidence for the pathway: curator inference (PMID:10849007)
Member: (R)-phenyllactate dehydratase activator, gene fldI, UniProt Q93AM0, EC 3.6.1.-
  Cofactors: [4Fe-4S] cluster
  Function: Involved in the fermentation of L-phenylalanine via a Stickland reaction. Required for the activation of the (R)-phenyllactate dehydratase complex FldABC. Only in the oxidized state, FldI exhibits significant ATPase activity, which appears to be essential for unidirectional electron transfer. This protein is extremely sensitive towards oxygen.
  Evidence for the pathway: curator inference (PMID:11967068)
